Gliquidone Predicted Metabolism Pathway (PW176333)

Organism: Homo sapiens
Category: Metabolic

Description
Metabolites of sildenafil are predicted with biotransformer.

Proteins
Cytochrome P450 3A4 (CYP3A4, P08684)

Compounds and other labels in the diagram
Gliquidone; Liver

References
PMID 35536252